Organism: Homo sapiens

Regulation collected from pathway and interaction resources:
- FOXP3 (Forkhead box protein P3) regulates transcription of [this gene product] [HTRIdb; PMID 20554955]

Intercellular roles and location: intracellular

Target: ZNG1F
Identifier: Q4V339
Protein name: Zinc-regulated GTPase metalloprotein activator 1F